Toll-like receptor signaling pathway
Bos taurus pathway, WikiPathways WP1067
This pathway was inferred from Homo sapiens pathway WP75 with a 95.0% conversion rate.
Classified as: Toll-like receptor signaling pathway

Toll-like receptors (TLRs) are a critical part of the innate immune response, and are expressed on macrophages and dendritic cells. TLRs are pattern-recognition receptors, and recognize molecules derived from microbes. Once activated, TLRs result in activation of innate immunity by inducing production of proinflammatory cytokines and upregulation of costimulatory molecules

How the pathway is wired:
- hsa:23533 hsa:5290 hsa:5291 hsa:5293 hsa:5294 hsa:5295 hsa:5296 hsa:8503 (PIK3R1, PIK3CB, PIK3CG, PIK3R5, PIK3CD, PIK3R3, PIK3R2, PIK3CA) -> hsa:10000 hsa:207 hsa:208 (AKT2, AKT3, AKT1) (dashed line; PPrel; indirect)
- hsa:10000 hsa:207 hsa:208 (AKT2, AKT3, AKT1) -> hsa:4790 hsa:4791 hsa:5970 (NFKB1, RELA, NFKB2) (dashed line; PPrel; indirect)
- TLR2 -> RAC1 (PPrel; activation)
- TLR2 -> MYD88
- RAC1 -> PIK3R5 (PPrel; activation)
- MYD88 -> FADD (PPrel; activation)
- MYD88 -> IRAK1
- FADD -> CASP8 (PPrel; activation)
- CASP8 -> [Apoptosis pathway] (dashed line)
- Lipoprotein -> TLR1
- Lipoarabinomannan -> TLR6
- TLR2 -> RAC1
- LPS(G-) -> CD14
- CD14 -> TLR4 (PPrel; activation)
- TLR4 -> MYD88 (PPrel; activation)
- TLR4 -> TICAM2 (PPrel; activation)
- TICAM2 -> TICAM1 (PPrel; activation)
- TICAM1 -> RIPK1
- TICAM1 -> TRAF3 (PPrel; activation)
- TRAF3 -> TBK1
- TBK1 -> IRF7
- IRAK4 -> TRAF6
- TRAF6 -> MAP3K7 (PPrel; activation)
- TRAF6 -> IRF5 (PPrel; activation)
- MAP3K7 -> IKBKB
- MAP3K7 -> hsa:5606 hsa:5608 (MAP2K6, MAP2K3) (PPrel; activation)
- MAP3K7 -> MAP2K4 (PPrel; activation)
- IKBKB -> BIKBA (NFKBIA) (PPrel; activation)
- IKBKB -> NFKB1
- NFKB1:MAP3K8 complex -> Degradation (with BIKBA (NFKBIA); dashed line)
- MAP2K2 -> hsa:5594 hsa:5595 (MAPK3, MAPK1) (PPrel; activation)
- MAP3K8 -> +p (PPrel; activation)
- hsa:1432 hsa:5600 hsa:5603 hsa:6300 (MAPK12, MAPK14, MAPK13, MAPK11) -> hsa:2353 hsa:3725 (JUN, FOS) (PPrel; activation)
- TRAF6 -> MAP3K7
- Flagellin -> TLR5
- TLR5 -> MYD88 (PPrel; activation)
- TLR7 -> MYD88 (PPrel; activation)
- MYD88 -> IRAK1 (PPrel; activation)
- MYD88 -> IRAK4
- IRAK4 -> TRAF6 (PPrel; activation)
- IRAK4 -> IRAK1 (PPrel; activation)
- TRAF6 -> IRF7 (PPrel; activation)
- IRAK1 -> IRF7 (PPrel; activation)
- (anti-viral compounds) -> hsa:51284 hsa:51311 (TLR7, TLR8)
- Unmethylated -> TLR9
- TLR9 -> MYD88
- CHUK -> IRF7
- SPP1 -> IRF7
- dsRNA -> TLR3
- TLR3 -> TICAM1 (PPrel; activation)
- IL6 -> IL6
- IL6 -> hsa:3454 hsa:3455 (IFNAR1, IFNAR2) (PPrel; activation)
- hsa:3454 hsa:3455 (IFNAR1, IFNAR2) -> STAT1 (PPrel; activation)

Also drawn, without a connecting line: hsa:3592 hsa:3593 (IL12B, IL12A); hsa:3439 hsa:3440 hsa:3441 hsa:3442 hsa:3443 hsa:3444 hsa:3445 hsa:3446 hsa:3447 hsa:3448 hsa:3449 hsa:3451 hsa:3452 (INFAF); TNF; IL1B; TOLLIP; IL6; TIRAP; IKBKG; CHUK; LBP; CXCL8; CCL5; MAP3K7IP1 (TAB1); TAB2; MD2 (LY96); CCL3; IRAK4; CCL4; CD40; CD80; CD86; Imidazoquinolin; IKBKE; CXCL10; CXCL9; CXCL11

Members (89): LY96, MAPK12, IRAK1, NFKB1, CD80, JUN, INFAF, TLR1, TIRAP, TLR9, STAT1, IRAK4, TLR5, PIK3R1, TICAM1, MAPK14, TRAF6, AKT2, CCL5, TOLLIP, IL12B, PIK3CB, PIK3CG, TRAF3, TLR6, MAPK10, PIK3R5, CHUK, TBK1, AKT3, TAB2, NFKBIA, IL12A, TNF, CD40, IL6, CASP8, SPP1, CCL3, TLR2, CXCL10, TLR4, TLR7, IKBKE, IRF7, MAP2K4, IL1B, MYD88, TLR8, MAP3K7, MAP2K6, TICAM2, IRF3, CD86, MAPK3, PIK3CD, MAPK13, CD14, IFNAR1, MAPK8, RIPK1, LBP, IRF5, TAB1, CXCL8, MAPK1, MAP2K1, FADD, MAP2K2, IFNAR2, PIK3R3, MAP3K8, RAC1, PIK3R2, MAP2K7, CXCL9, TLR3, AKT1, MAPK11, MAP2K3, RELA, CCL4, IKBKG, NFKB2, IKBKB, FOS, PIK3CA, CXCL11, MAPK9

Compounds: Imidazoquinolin

Linked pathways: Complement and coagulation cascades; Lipopolysaccharide biosynthesis; MAPK signaling pathway; Ubiquitin mediated proteolysis; MyD88-independent pathway; Cytokine-receptor interaction; MyD88-dependent pathway; Apoptosis pathway; Jak-STAT signaling pathway; Flagellar assembly
Diagram labels: Inflammatory cytokines; Peptidoglycan(G+); (Mycobacteria); Zymosan (Yeast); DNA; IKK; Chemotactic; (Neutrophil, immature DC,; NK cell); Costimulatory molecules; Specific pathway in pDCs; ssRNA; CpG DNA; Endosome; Autocrine / Paracrine
Notes on components:
- MD2 (LY96): Original kegg element: gene;71;hsa:23643
- MAPK12: Original kegg element: gene;40;hsa:1432 hsa:5600 hsa:5603 hsa:6300
- IRAK1: Original kegg element: gene;4;hsa:3654
- NFKB1: Original kegg element: gene;10;hsa:4790 hsa:4791 hsa:5970
- CD80: Original kegg element: gene;69;hsa:941
- JUN: Original kegg element: gene;35;hsa:2353 hsa:3725
- INFAF: Original kegg element: gene;27;hsa:3439 hsa:3440 hsa:3441 hsa:3442 hsa:3443 hsa:3444 hsa:3445 hsa:3446 hsa:3447 hsa:3448 hsa:3449 hsa:3451 hsa:3452
- TLR1: Original kegg element: gene;75;hsa:7096
- TIRAP: Original kegg element: gene;83;hsa:114609
- TLR9: Original kegg element: gene;78;hsa:54106
- STAT1: Original kegg element: gene;62;hsa:6772
- IRAK4: Original kegg element: gene;5;hsa:51135
- TLR5: Original kegg element: gene;72;hsa:7100
- PIK3R1: Original kegg element: gene;55;hsa:23533 hsa:5290 hsa:5291 hsa:5293 hsa:5294 hsa:5295 hsa:5296 hsa:8503
- NFKB1: Original kegg element: gene;14;hsa:4790
- TICAM1: Original kegg element: gene;82;hsa:148022
- MAPK14: Original kegg element: gene;40;hsa:1432 hsa:5600 hsa:5603 hsa:6300
- TRAF6: Original kegg element: gene;53;hsa:7189
- AKT2: Original kegg element: gene;60;hsa:10000 hsa:207 hsa:208
- CCL5: Original kegg element: gene;58;hsa:6352
- TOLLIP: Original kegg element: gene;81;hsa:54472
- IL12B: Original kegg element: gene;45;hsa:3592 hsa:3593
- PIK3CB: Original kegg element: gene;55;hsa:23533 hsa:5290 hsa:5291 hsa:5293 hsa:5294 hsa:5295 hsa:5296 hsa:8503
- PIK3CG: Original kegg element: gene;55;hsa:23533 hsa:5290 hsa:5291 hsa:5293 hsa:5294 hsa:5295 hsa:5296 hsa:8503
- TRAF3: Original kegg element: gene;16;hsa:7187
- TLR6: Original kegg element: gene;76;hsa:10333
- MAPK10: Original kegg element: gene;50;hsa:5599 hsa:5601 hsa:5602
- PIK3R5: Original kegg element: gene;55;hsa:23533 hsa:5290 hsa:5291 hsa:5293 hsa:5294 hsa:5295 hsa:5296 hsa:8503
- CHUK: Original kegg element: gene;2;hsa:1147
- TBK1: Original kegg element: gene;52;hsa:29110
- AKT3: Original kegg element: gene;60;hsa:10000 hsa:207 hsa:208
- TAB2: Original kegg element: gene;61;hsa:23118
- BIKBA (NFKBIA): Original kegg element: gene;64;hsa:4792
- IL12A: Original kegg element: gene;45;hsa:3592 hsa:3593
- TRAF6: Original kegg element: gene;3;hsa:7189
- TNF: Original kegg element: gene;66;hsa:7124
- CD40: Original kegg element: gene;29;hsa:958
- IL6: Original kegg element: gene;26;hsa:3456
- CASP8: Original kegg element: gene;87;hsa:841
- TIRAP: Original kegg element: gene;46;hsa:114609
- SPP1: Original kegg element: gene;15;hsa:6696
- CCL3: Original kegg element: gene;44;hsa:6348
- TLR2: Original kegg element: gene;70;hsa:7097
- CXCL10: Original kegg element: gene;25;hsa:3627
- TLR4: Original kegg element: gene;79;hsa:7099
- TLR7: Original kegg element: gene;39;hsa:51284 hsa:51311
- IKBKE: Original kegg element: gene;54;hsa:9641
- IRF7: Original kegg element: gene;20;hsa:3665
- MAP2K4: Original kegg element: gene;63;hsa:5609 hsa:6416
- IL1B: Original kegg element: gene;51;hsa:3553
- MYD88: Original kegg element: gene;6;hsa:4615
- IRAK1: Original kegg element: gene;41;hsa:3654
- TLR8: Original kegg element: gene;39;hsa:51284 hsa:51311
- MAP3K7: Original kegg element: gene;37;hsa:6885
- MAP2K6: Original kegg element: gene;65;hsa:5606 hsa:5608
- TICAM2: Original kegg element: gene;80;hsa:353376
- IRF3: Original kegg element: gene;67;hsa:3661
- CHUK: Original kegg element: gene;42;hsa:1147
- IL6: Original kegg element: gene;57;hsa:3569
- CD86: Original kegg element: gene;28;hsa:942
- MAPK3: Original kegg element: gene;11;hsa:5594 hsa:5595
- IRAK4: Original kegg element: gene;86;hsa:51135
- PIK3CD: Original kegg element: gene;55;hsa:23533 hsa:5290 hsa:5291 hsa:5293 hsa:5294 hsa:5295 hsa:5296 hsa:8503
- MAPK13: Original kegg element: gene;40;hsa:1432 hsa:5600 hsa:5603 hsa:6300
- CD14: Original kegg element: gene;84;hsa:929
- IL6: Original kegg element: gene;1;hsa:3456
- IFNAR1: Original kegg element: gene;49;hsa:3454 hsa:3455
- MYD88: Original kegg element: gene;8;hsa:4615
- MAPK8: Original kegg element: gene;50;hsa:5599 hsa:5601 hsa:5602
- RIPK1: Original kegg element: gene;17;hsa:8737
- LBP: Original kegg element: gene;77;hsa:3929
- MYD88: Original kegg element: gene;7;hsa:4615
- IRF5: Original kegg element: gene;21;hsa:3663
- MAP3K7IP1 (TAB1): Original kegg element: gene;59;hsa:10454
- CXCL8: Original kegg element: gene;43;hsa:3576
- MAPK1: Original kegg element: gene;11;hsa:5594 hsa:5595
- MAP2K1: Original kegg element: gene;12;hsa:5604 hsa:5605
- FADD: Original kegg element: gene;56;hsa:8772
- MAP2K2: Original kegg element: gene;12;hsa:5604 hsa:5605
- IFNAR2: Original kegg element: gene;49;hsa:3454 hsa:3455
- TRAF6: Original kegg element: gene;9;hsa:7189
- PIK3R3: Original kegg element: gene;55;hsa:23533 hsa:5290 hsa:5291 hsa:5293 hsa:5294 hsa:5295 hsa:5296 hsa:8503
- MYD88: Original kegg element: gene;47;hsa:4615
- MAP3K8: Original kegg element: gene;13;hsa:1326
- RAC1: Original kegg element: gene;48;hsa:5879
- TLR2: Original kegg element: gene;74;hsa:7097
- PIK3R2: Original kegg element: gene;55;hsa:23533 hsa:5290 hsa:5291 hsa:5293 hsa:5294 hsa:5295 hsa:5296 hsa:8503
- MAP2K7: Original kegg element: gene;63;hsa:5609 hsa:6416
- CXCL9: Original kegg element: gene;24;hsa:4283
- TLR3: Original kegg element: gene;73;hsa:7098
- AKT1: Original kegg element: gene;60;hsa:10000 hsa:207 hsa:208
- MAPK11: Original kegg element: gene;40;hsa:1432 hsa:5600 hsa:5603 hsa:6300
- MAP2K3: Original kegg element: gene;65;hsa:5606 hsa:5608
- RELA: Original kegg element: gene;10;hsa:4790 hsa:4791 hsa:5970
- CCL4: Original kegg element: gene;38;hsa:6351
- IKBKG: Original kegg element: gene;85;hsa:8517
- NFKB2: Original kegg element: gene;10;hsa:4790 hsa:4791 hsa:5970
- IKBKB: Original kegg element: gene;36;hsa:3551
- FOS: Original kegg element: gene;35;hsa:2353 hsa:3725
- PIK3CA: Original kegg element: gene;55;hsa:23533 hsa:5290 hsa:5291 hsa:5293 hsa:5294 hsa:5295 hsa:5296 hsa:8503
- CXCL11: Original kegg element: gene;23;hsa:6373
- MAPK9: Original kegg element: gene;50;hsa:5599 hsa:5601 hsa:5602